Protoporphyrin-IX biosynthesis in Haloquadratum walsbyi (strain DSM 16790 / HBSQ001)

Class: Porphyrin-containing compound metabolism

Sub-pathway: 5-aminolevulinate from L-glutamyl-tRNA(Glu)
Step 1 of 2: Glutamyl-tRNA reductase, gene hemA (HQ_3336A), UniProt Q18F28, EC 1.2.1.70
  (S)-4-amino-5-oxopentanoate + tRNA(Glu) + NADP(+) = L-glutamyl-tRNA(Glu) + NADPH + H(+) [RHEA:12344]
  Evidence for the pathway: by sequence model
Step 2 of 2: Glutamate-1-semialdehyde 2,1-aminomutase, gene hemL (HQ_3447A), UniProt Q18ES5, EC 5.4.3.8
  (S)-4-amino-5-oxopentanoate = 5-aminolevulinate [RHEA:14265]
  Cofactors: pyridoxal 5'-phosphate
  Location: Cytoplasm
  Evidence for the pathway: by sequence model
